Candidate Homo sapiens genes, from OCR of the figure and alias matching: MCEE, PCCB, ALDH6A1, ACSS3, ACSS2, SUCLG1, ACADM

Caption: Sub-pathway enrichment analysis of differentially expressed genes (DEGs). Digital nodes refer to enzymes; letter nodes refer to genes; the red-bordered node refers to DEGs enriched in the pathway; the lines represent the interactions.
Paper: Bioinformatic identification of candidate genes induced by trichostatin A in BGC-823 gastric cancer cells. Yunlong Li, et al. Oncol Lett. 2017 Feb;13(2):777-783. PMC5351205, F1
Pathway figure: Sub-pathway enrichment analysis of differentially expressed genes (DEGs)
